One subsystem of iLB1027_lipid, a genome-scale metabolic model of Phaeodactylum tricornutum CCAP 1055/1: 439 reactions and 26 genes (part 1 of 4).

reaction | equation | compartment | EC | gene rule | PMID
Acetyl-CoA-carboxylase | Acetyl-CoA + ATP + Bicarbonate ⇌ ADP + H+ + Malonyl CoA + Phosphate | chloroplast | 6.4.1.2 | ACC1 | -
Malonyl-CoA:[acyl-carrier-protein] S-malonyltransferase | Acyl carrier protein + Malonyl CoA ⇌ Coenzyme A + Malonyl-[acyl-carrier protein] | chloroplast | 2.3.1.85, 2.3.1.86, 2.3.1.0, 2.3.1.39, 2.3.1.- | FABD | -
3-oxoacyl-[acyl-carrier-protein] synthase ((11Z)-n-C18:1) | H+ + Cis-hexadec-9-enoyl-[acyl-carrier protein] (n-C16:1) + Malonyl-[acyl-carrier protein] → 3-oxo-cis-vacc-11-enoyl-[acyl-carrier protein] + Acyl carrier protein + CO2 | chloroplast | 2.3.1.179 | FABFa or FABB | -
3-oxoacyl-[acyl-carrier-protein] reductase (n-C18 1) | 3-oxo-cis-vacc-11-enoyl-[acyl-carrier protein] + H+ + Nicotinamide adenine dinucleotide phosphate - reduced → (R)-3-hydroxy-cis-vacc-11-enoyl-[acyl-carrier protein] + Nicotinamide adenine dinucleotide phosphate | chloroplast | 1.1.1.100 | FABG | -
3-hydroxyacyl-[acyl-carrier-protein] dehydratase ((11Z)-n-C18:1) | (R)-3-hydroxy-cis-vacc-11-enoyl-[acyl-carrier protein] → H2O + Trans-3-cis-11-Vacceoyl-[acyl-carrier-protein] | chloroplast | 4.2.1.61 | PHATRDRAFT_draft1143 or FABZ_2 | -
Enoyl-[acyl-carrier-protein] reductase (NADH) ((11Z)-n-C18:1) | H+ + Nicotinamide adenine dinucleotide - reduced + Trans-3-cis-11-Vacceoyl-[acyl-carrier-protein] → Nicotinamide adenine dinucleotide + Cis-octadec-11-enoyl-[acyl-carrier protein] (n-C18:1) | chloroplast | - | FABI | -
Oleoyl-[acyl-carrier-protein] hydrolase ((11Z)-n-C18:1) | H2O + Cis-octadec-11-enoyl-[acyl-carrier protein] (n-C18:1) → Acyl carrier protein + H+ + Octadecenoate (n-C18:1) | chloroplast | 3.1.2.14 | PHATRDRAFT_10454 | -
Beta-ketoacyl-acyl-carrier-protein synthase III | Acyl carrier protein + Acetyl-CoA → Acetyl-ACP + Coenzyme A | chloroplast | 2.3.1.180, 2.3.1.85, 2.3.1.86, 2.3.1.179, 2.3.1.-, 2.3.1.38, 2.3.1.41 | FABD | -
3-oxoacyl-[acyl-carrier-protein] synthase (n-C4 0) | Acetyl-ACP + H+ + Malonyl-[acyl-carrier protein] → Acyl carrier protein + Acetoacetyl-ACP + CO2 | chloroplast | - | FABFa or FABB | -
3-oxoacyl-[acyl-carrier-protein] reductase (n-C4:0) | Acetoacetyl-ACP + H+ + Nicotinamide adenine dinucleotide phosphate - reduced ⇌ (R)-3-Hydroxybutanoyl-[acyl-carrier protein] + Nicotinamide adenine dinucleotide phosphate | chloroplast | 2.3.1.86, 2.3.1.-, 2.3.1.85, 1.1.1.100 | FABG | -
3-hydroxyacyl-[acyl-carrier-protein] dehydratase (n-C4:0) | (R)-3-Hydroxybutanoyl-[acyl-carrier protein] ⇌ But-2-enoyl-[acyl-carrier protein] + H2O | chloroplast | 2.3.1.85, 4.2.1.58, 2.3.1.86, 4.2.1.59, 2.3.1.- | PHATRDRAFT_draft1143 or FABZ_2 | -
Enoyl-[acyl-carrier-protein] reductase (NADH) (n-C4:0) | But-2-enoyl-[acyl-carrier protein] + H+ + Nicotinamide adenine dinucleotide - reduced → Butyryl-ACP (n-C4:0ACP) + Nicotinamide adenine dinucleotide | chloroplast | 2.3.1.- | FABI | -
3-oxoacyl-[acyl-carrier-protein] synthase (n-C6:0) | Butyryl-ACP (n-C4:0ACP) + H+ + Malonyl-[acyl-carrier protein] → 3-Oxohexanoyl-[acyl-carrier protein] + Acyl carrier protein + CO2 | chloroplast | 2.3.1.86 | FABFa or FABB | -
3-oxoacyl-[acyl-carrier-protein] reductase (n-C6:0) | 3-Oxohexanoyl-[acyl-carrier protein] + H+ + Nicotinamide adenine dinucleotide phosphate - reduced ⇌ (R)-3-Hydroxyhexanoyl-[acyl-carrier protein] + Nicotinamide adenine dinucleotide phosphate | chloroplast | 2.3.1.86, 2.3.1.-, 2.3.1.85, 1.1.1.100 | FABG | -
3-hydroxyacyl-[acyl-carrier-protein] dehydratase (n-C6:0) | (R)-3-Hydroxyhexanoyl-[acyl-carrier protein] ⇌ H2O + Trans-Hex-2-enoyl-[acyl-carrier protein] | chloroplast | 2.3.1.85, 4.2.1.58, 2.3.1.86, 4.2.1.59, 2.3.1.- | PHATRDRAFT_draft1143 or FABZ_2 | -
Enoyl-[acyl-carrier-protein] reductase (NADH) (n-C6:0) | H+ + Nicotinamide adenine dinucleotide - reduced + Trans-Hex-2-enoyl-[acyl-carrier protein] → Hexanoyl-ACP (n-C6:0ACP) + Nicotinamide adenine dinucleotide | chloroplast | 2.3.1.- | FABI | -
3-oxoacyl-[acyl-carrier-protein] synthase (n-C8:0) | H+ + Hexanoyl-ACP (n-C6:0ACP) + Malonyl-[acyl-carrier protein] → 3-Oxooctanoyl-[acyl-carrier protein] + Acyl carrier protein + CO2 | chloroplast | 2.3.1.86 | FABFa or FABB | -
3-oxoacyl-[acyl-carrier-protein] reductase (n-C8:0) | 3-Oxooctanoyl-[acyl-carrier protein] + H+ + Nicotinamide adenine dinucleotide phosphate - reduced ⇌ (R)-3-Hydroxyoctanoyl-[acyl-carrier protein] + Nicotinamide adenine dinucleotide phosphate | chloroplast | 2.3.1.86, 2.3.1.-, 2.3.1.85, 1.1.1.100 | FABG | -
3-hydroxyacyl-[acyl-carrier-protein] dehydratase (n-C8:0) | (R)-3-Hydroxyoctanoyl-[acyl-carrier protein] ⇌ H2O + Trans-Oct-2-enoyl-[acyl-carrier protein] | chloroplast | 2.3.1.85, 4.2.1.58, 2.3.1.86, 4.2.1.61, 4.2.1.59, 2.3.1.- | PHATRDRAFT_draft1143 or FABZ_2 | -
Enoyl-[acyl-carrier-protein] reductase (NADH) (n-C8:0) | H+ + Nicotinamide adenine dinucleotide - reduced + Trans-Oct-2-enoyl-[acyl-carrier protein] → Nicotinamide adenine dinucleotide + Octanoyl-ACP (n-C8:0ACP) | chloroplast | 2.3.1.- | FABI | -
3-oxoacyl-[acyl-carrier-protein] synthase (n-C10:0) | H+ + Malonyl-[acyl-carrier protein] + Octanoyl-ACP (n-C8:0ACP) → 3-Oxodecanoyl-[acyl-carrier protein] + Acyl carrier protein + CO2 | chloroplast | 2.3.1.86 | FABFa or FABB | -
3-oxoacyl-[acyl-carrier-protein] reductase (n-C10:0) | 3-Oxodecanoyl-[acyl-carrier protein] + H+ + Nicotinamide adenine dinucleotide phosphate - reduced ⇌ (R)-3-Hydroxydecanoyl-[acyl-carrier protein] + Nicotinamide adenine dinucleotide phosphate | chloroplast | 2.3.1.86, 2.3.1.-, 2.3.1.85, 1.1.1.100 | FABG | -
3-hydroxyacyl-[acyl-carrier-protein] dehydratase (n-C10:0) | (R)-3-Hydroxydecanoyl-[acyl-carrier protein] ⇌ H2O + Trans-Dec-2-enoyl-[acyl-carrier protein] | chloroplast | 2.3.1.85, 4.2.1.58, 4.2.1.60, 2.3.1.86, 4.2.1.61, 4.2.1.59, 2.3.1.- | PHATRDRAFT_draft1143 or FABZ_2 | -
Enoyl-[acyl-carrier-protein] reductase (NADH) (n-C10:0) | H+ + Nicotinamide adenine dinucleotide - reduced + Trans-Dec-2-enoyl-[acyl-carrier protein] → Decanoyl-ACP (n-C10:0ACP) + Nicotinamide adenine dinucleotide | chloroplast | 2.3.1.- | FABI | -
3-oxoacyl-[acyl-carrier-protein] synthase (n-C12:0) | Decanoyl-ACP (n-C10:0ACP) + H+ + Malonyl-[acyl-carrier protein] → 3-Oxododecanoyl-[acyl-carrier protein] + Acyl carrier protein + CO2 | chloroplast | 2.3.1.86 | FABFa or FABB | -
3-oxoacyl-[acyl-carrier-protein] reductase (n-C12:0) | 3-Oxododecanoyl-[acyl-carrier protein] + H+ + Nicotinamide adenine dinucleotide phosphate - reduced ⇌ (R)-3-Hydroxydodecanoyl-[acyl-carrier protein] + Nicotinamide adenine dinucleotide phosphate | chloroplast | 2.3.1.86, 2.3.1.-, 2.3.1.85, 1.1.1.100 | FABG | -
3-hydroxyacyl-[acyl-carrier-protein] dehydratase (n-C12:0) | (R)-3-Hydroxydodecanoyl-[acyl-carrier protein] ⇌ H2O + Trans-Dodec-2-enoyl-[acyl-carrier protein] | chloroplast | 2.3.1.85, 4.2.1.58, 4.2.1.60, 2.3.1.86, 4.2.1.61, 4.2.1.59, 2.3.1.- | PHATRDRAFT_draft1143 or FABZ_2 | -
Enoyl-[acyl-carrier-protein] reductase (NADH) (n-C12:0) | H+ + Nicotinamide adenine dinucleotide - reduced + Trans-Dodec-2-enoyl-[acyl-carrier protein] → Dodecanoyl-ACP (n-C12:0ACP) + Nicotinamide adenine dinucleotide | chloroplast | 2.3.1.- | FABI | -
3-oxoacyl-[acyl-carrier-protein] synthase (n-C14:0) | Dodecanoyl-ACP (n-C12:0ACP) + H+ + Malonyl-[acyl-carrier protein] → 3-Oxotetradecanoyl-[acyl-carrier protein] + Acyl carrier protein + CO2 | chloroplast | 2.3.1.86 | FABFa or FABB | -
3-oxoacyl-[acyl-carrier-protein] reductase (n-C14:0) | 3-Oxotetradecanoyl-[acyl-carrier protein] + H+ + Nicotinamide adenine dinucleotide phosphate - reduced → (R)-3-Hydroxytetradecanoyl-[acyl-carrier protein] + Nicotinamide adenine dinucleotide phosphate | chloroplast | 2.3.1.86, 2.3.1.-, 2.3.1.85, 1.1.1.100 | FABG | -
3-hydroxyacyl-[acyl-carrier-protein] dehydratase (n-C14:0) | (R)-3-Hydroxytetradecanoyl-[acyl-carrier protein] ⇌ H2O + Trans-Tetradec-2-enoyl-[acyl-carrier protein] | chloroplast | 2.3.1.85, 2.3.1.86, 4.2.1.61, 4.2.1.59, 2.3.1.- | PHATRDRAFT_draft1143 or FABZ_2 | -
Enoyl-[acyl-carrier-protein] reductase (NADH) (n-C14:0) | H+ + Nicotinamide adenine dinucleotide - reduced + Trans-Tetradec-2-enoyl-[acyl-carrier protein] → Myristoyl-ACP (n-C14:0ACP) + Nicotinamide adenine dinucleotide | chloroplast | 2.3.1.- | FABI | -
3-oxoacyl-[acyl-carrier-protein] synthase (n-C16:0) | H+ + Malonyl-[acyl-carrier protein] + Myristoyl-ACP (n-C14:0ACP) → 3-Oxohexadecanoyl-[acyl-carrier protein] + Acyl carrier protein + CO2 | chloroplast | 2.3.1.86 | FABFa or FABB | -
3-oxoacyl-[acyl-carrier-protein] reductase (n-C16:0) | 3-Oxohexadecanoyl-[acyl-carrier protein] + H+ + Nicotinamide adenine dinucleotide phosphate - reduced ⇌ R-3-hydroxypalmitoyl-[acyl-carrier protein] + Nicotinamide adenine dinucleotide phosphate | chloroplast | 2.3.1.86, 2.3.1.-, 2.3.1.85, 1.1.1.100 | FABG | -
3-hydroxyacyl-[acyl-carrier-protein] dehydratase (n-C16:0) | R-3-hydroxypalmitoyl-[acyl-carrier protein] ⇌ H2O + Trans-Hexadec-2-enoyl-[acyl-carrier protein] | chloroplast | 2.3.1.85, 2.3.1.86, 4.2.1.61, 4.2.1.59, 2.3.1.- | PHATRDRAFT_draft1143 or FABZ_2 | -
Enoyl-[acyl-carrier-protein] reductase (NADH) (n-C16:0) | H+ + Nicotinamide adenine dinucleotide - reduced + Trans-Hexadec-2-enoyl-[acyl-carrier protein] → Nicotinamide adenine dinucleotide + Palmitoyl-ACP (n-C16:0ACP) | chloroplast | 1.3.1.9 | FABI | -
3-oxoacyl-[acyl-carrier-protein] synthase (n-C18:0) | H+ + Malonyl-[acyl-carrier protein] + Palmitoyl-ACP (n-C16:0ACP) → 3-Oxooctadecanoyl-[acyl-carrier protein] + Acyl carrier protein + CO2 | chloroplast | 2.3.1.41 | FABFa or FABB | -
3-oxoacyl-[acyl-carrier-protein] reductase (n-C18:0) | 3-Oxooctadecanoyl-[acyl-carrier protein] + H+ + Nicotinamide adenine dinucleotide phosphate - reduced → (R)-3-Hydroxyoctadecanoyl-[acyl-carrier protein] + Nicotinamide adenine dinucleotide phosphate | chloroplast | 1.1.1.100 | FABG | -
3-hydroxyacyl-[acyl-carrier-protein] dehydratase (n-C18:0) | (R)-3-Hydroxyoctadecanoyl-[acyl-carrier protein] → H2O + Trans-octadec-2-enoyl-[acyl-carrier protein] | chloroplast | 4.2.1.61, 4.2.1.-, 2.3.1.- | PHATRDRAFT_draft1143 or FABZ_2 | -
Enoyl-[acyl-carrier-protein] reductase (NADH) (n-C18:0) | H+ + Nicotinamide adenine dinucleotide - reduced + Trans-octadec-2-enoyl-[acyl-carrier protein] → Nicotinamide adenine dinucleotide + Octadecanoyl-ACP (n-C18:0ACP) | chloroplast | 1.3.1.9 | FABI | -
Octadecanoyl-(acyl-carrier protein) delta 9 desaturase | 2 Reduced ferredoxin + 2 H+ + O2 + Octadecanoyl-ACP (n-C18:0ACP) → 2 Oxidized ferredoxin + 2 H2O + Cis-octadec-11-enoyl-[acyl-carrier protein] (n-C18:1) | chloroplast | - | PHATRDRAFT_9316 | -
Fatty-acyl-ACP hydrolase (n-C18:0) | H2O + Octadecanoyl-ACP (n-C18:0ACP) → Acyl carrier protein + H+ + Octadecanoate (n-C18:0) | chloroplast | 3.1.2.14 | PHATRDRAFT_10454 | -
Hexadecanoyl-(acyl-carrier protein) delta 9 desaturase | 2 Reduced ferredoxin + 2 H+ + O2 + Palmitoyl-ACP (n-C16:0ACP) → 2 Oxidized ferredoxin + 2 H2O + Cis-hexadec-9-enoyl-[acyl-carrier protein] (n-C16:1) | chloroplast | - | PHATRDRAFT_9316 | -
Fatty-acyl-ACP hydrolase ((9Z)-n-C16:1) | H2O + Cis-hexadec-9-enoyl-[acyl-carrier protein] (n-C16:1) → Acyl carrier protein + H+ + Hexadecenoate (n-C16:1) | chloroplast | 3.1.2.14 | PHATRDRAFT_10454 | -
Fatty-acyl-ACP hydrolase (n-C16:0) | H2O + Palmitoyl-ACP (n-C16:0ACP) → Acyl carrier protein + H+ + Hexadecanoate (n-C16:0) | chloroplast | 3.1.2.14 | PHATRDRAFT_10454 | -
Fatty-acyl-ACP hydrolase (n-C14:0) | H2O + Myristoyl-ACP (n-C14:0ACP) → Acyl carrier protein + H+ + Tetradecanoate (n-C14:0) | chloroplast | 3.1.2.14 | PHATRDRAFT_10454 | -
Acetyl-CoA carboxylase | Acetyl-CoA + ATP + Bicarbonate ⇌ ADP + H+ + Malonyl CoA + Phosphate | cytosol | 6.4.1.2 | ACC2 | -
Very-long-chain 3-oxoacyl-CoA synthase (20:0 forming) | H+ + Malonyl CoA + Octadecanoyl-coa → 3-oxo-eicosanoyl-CoA + CO2 + Coenzyme A | cytosol | - | KAS1 | -
Very-long-chain 3-oxoacyl-CoA reductase (20:0 forming) | 3-oxo-eicosanoyl-CoA + H+ + Nicotinamide adenine dinucleotide phosphate - reduced → 3-hydroxyeicosanoyl-CoA + Nicotinamide adenine dinucleotide phosphate | cytosol | - | PHATRDRAFT_25360 | -
Very-long-chain (3R)-3-hydroxyacyl-CoA dehydratase (20:0 forming) | 3-hydroxyeicosanoyl-CoA → (2E)-eicosenoyl-CoA + H2O | cytosol | - | PHATRDRAFT_44831 | -
Very-long-chain enoyl-CoA reductase (20:0 forming) | (2E)-eicosenoyl-CoA + H+ + Nicotinamide adenine dinucleotide phosphate - reduced → Arachidyl coenzyme A + Nicotinamide adenine dinucleotide phosphate | cytosol | - | PHATRDRAFT_28009 | -
Very-long-chain 3-oxoacyl-CoA synthase (22:0 forming) | Arachidyl coenzyme A + H+ + Malonyl CoA → 3-oxo-docosanoyl-CoA + CO2 + Coenzyme A | cytosol | - | KAS1 | -
Very-long-chain 3-oxoacyl-CoA reductase (22:0 forming) | 3-oxo-docosanoyl-CoA + H+ + Nicotinamide adenine dinucleotide phosphate - reduced → 3-hydroxydocosanoyl-CoA + Nicotinamide adenine dinucleotide phosphate | cytosol | - | PHATRDRAFT_25360 | -
Very-long-chain (3R)-3-hydroxyacyl-CoA dehydratase (22:0 forming) | 3-hydroxydocosanoyl-CoA → (2E)-docosenoyl-CoA + H2O | cytosol | - | PHATRDRAFT_44831 | -
Very-long-chain enoyl-CoA reductase (22:0 forming) | (2E)-docosenoyl-CoA + H+ + Nicotinamide adenine dinucleotide phosphate - reduced → Docosanoyl-CoA + Nicotinamide adenine dinucleotide phosphate | cytosol | - | PHATRDRAFT_28009 | -
Very-long-chain 3-oxoacyl-CoA synthase (24:0 forming) | Docosanoyl-CoA + H+ + Malonyl CoA → 3-oxo-tetracosanoyl-CoA + CO2 + Coenzyme A | cytosol | - | KAS1 | -
Very-long-chain 3-oxoacyl-CoA reductase (24:0 forming) | 3-oxo-tetracosanoyl-CoA + H+ + Nicotinamide adenine dinucleotide phosphate - reduced → 3-hydroxytetracosanoyl-CoA + Nicotinamide adenine dinucleotide phosphate | cytosol | - | PHATRDRAFT_25360 | -
Very-long-chain (3R)-3-hydroxyacyl-CoA dehydratase (24:0 forming) | 3-hydroxytetracosanoyl-CoA → H2O + (2E)-tetracosenoyl-CoA | cytosol | - | PHATRDRAFT_44831 | -
Very-long-chain enoyl-CoA reductase (24:0 forming) | H+ + Nicotinamide adenine dinucleotide phosphate - reduced + (2E)-tetracosenoyl-CoA → Lignocericyl coenzyme A + Nicotinamide adenine dinucleotide phosphate | cytosol | - | PHATRDRAFT_28009 | -
Long-chain acyl-CoA synthetase (16:2(9Z,12Z)) | ATP + Coenzyme A + (9Z,12Z)-hexadecadienoate → AMP + (9Z,12Z)-hexadecadienyl-CoA + Diphosphate | cytosol | - | PHATRDRAFT_12420 or ACS4 | -
Long-chain acyl-CoA synthetase (16:3(6Z,9Z,12Z)) | ATP + Coenzyme A + (6Z,9Z,12Z)-hexadecatrienoate (C16:3) → AMP + (6Z,9Z,12Z)-hexadecatrienoyl-CoA (C16:3) + Diphosphate | cytosol | - | PHATRDRAFT_12420 or ACS4 | -
Fatty-acid--CoA ligase | Arachidic acid + ATP + Coenzyme A → AMP + Arachidyl coenzyme A + Diphosphate | cytosol | - | PHATRDRAFT_12420 or ACS4 | -
very long-chain acyl-CoA synthetase (22:0) | ATP + Docosanoate (C22:0) + Coenzyme A → AMP + Docosanoyl-CoA + Diphosphate | cytosol | - | PHATRDRAFT_12420 or ACS4 | -
Fatty-acid--CoA ligase | ATP + Coenzyme A + Lignoceric acid → AMP + Lignocericyl coenzyme A + Diphosphate | cytosol | - | PHATRDRAFT_12420 or ACS4 | -
Phospholipase A2 (14:0/20:5(5Z,8Z,11Z,14Z,17Z)) (phosphatidylcholine) | H2O + Phosphatidylcholine(14:0/20:5(5Z,8Z,11Z,14Z,17Z)) → 1-14:0-2-lysophosphatidylcholine + H+ + Timnodonic acid C20:5, n-3 | cytosol | - | PHATRDRAFT_45518 or PHATRDRAFT_46570 or PHATRDRAFT_49142 or PHATRDRAFT_54974 | -
Fatty-acid--CoA ligase | ATP + Coenzyme A + Timnodonic acid C20:5, n-3 → AMP + Diphosphate + Timnodonyl coenzyme A | cytosol | - | PHATRDRAFT_12420 or ACS4 | -
Phospholipase A2 (16:0/20:5(5Z,8Z,11Z,14Z,17Z)) (phosphatidylcholine) | H2O + Phosphatidylcholine(16:0/20:5(5Z,8Z,11Z,14Z,17Z)) → 1-16:0-2-lysophosphatidylcholine + H+ + Timnodonic acid C20:5, n-3 | cytosol | - | PHATRDRAFT_45518 or PHATRDRAFT_46570 or PHATRDRAFT_49142 or PHATRDRAFT_54974 | -
Phospholipase A2 (16:1(9Z)/20:5(5Z,8Z,11Z,14Z,17Z)) (phosphatidylcholine) | H2O + Phosphatidylcholine(16:1(9Z)/20:5(5Z,8Z,11Z,14Z,17Z)) → 1-16:1(9Z)-2-lysophosphatidylcholine + H+ + Timnodonic acid C20:5, n-3 | cytosol | - | PHATRDRAFT_45518 or PHATRDRAFT_46570 or PHATRDRAFT_49142 or PHATRDRAFT_54974 | -
Phospholipase A2 (18:0/20:5(5Z,8Z,11Z,14Z,17Z)) (phosphatidylcholine) | H2O + Phosphatidylcholine(18:0/20:5(5Z,8Z,11Z,14Z,17Z)) → 1-18:0-2-lysophosphatidylcholine + H+ + Timnodonic acid C20:5, n-3 | cytosol | - | PHATRDRAFT_45518 or PHATRDRAFT_46570 or PHATRDRAFT_49142 or PHATRDRAFT_54974 | -
Phospholipase A2 (18:1(9Z)/20:5(5Z,8Z,11Z,14Z,17Z)) (phosphatidylcholine) | H2O + Phosphatidylcholine(18:1(9Z)/20:5(5Z,8Z,11Z,14Z,17Z)) → 1-18:1(9Z)-2-lysophosphatidylcholine + H+ + Timnodonic acid C20:5, n-3 | cytosol | - | PHATRDRAFT_45518 or PHATRDRAFT_46570 or PHATRDRAFT_49142 or PHATRDRAFT_54974 | -
Phospholipase A2 (20:5(5Z,8Z,11Z,14Z,17Z)/20:5(5Z,8Z,11Z,14Z,17Z)) (phosphatidylcholine) | H2O + Phosphatidylcholine(20:5(5Z,8Z,11Z,14Z,17Z)/20:5(5Z,8Z,11Z,14Z,17Z)) → 1-20:5(5Z,8Z,11Z,14Z,17Z)-2-lysophosphatidylcholine + H+ + Timnodonic acid C20:5, n-3 | cytosol | - | PHATRDRAFT_45518 or PHATRDRAFT_46570 or PHATRDRAFT_49142 or PHATRDRAFT_54974 | -
Phospholipase A2 (22:6(4Z,7Z,10Z,13Z,16Z,19Z)/20:5(5Z,8Z,11Z,14Z,17Z)) (phosphatidylcholine) | H2O + Phosphatidylcholine(22:6(4Z,7Z,10Z,13Z,16Z,19Z)/20:5(5Z,8Z,11Z,14Z,17Z)) → 1-22:6(4Z,7Z,10Z,13Z,16Z,19Z)-2-lysophosphatidylcholine + H+ + Timnodonic acid C20:5, n-3 | cytosol | - | PHATRDRAFT_45518 or PHATRDRAFT_46570 or PHATRDRAFT_49142 or PHATRDRAFT_54974 | -
Phospholipase A2 (18:2(9Z,12Z)/20:5(5Z,8Z,11Z,14Z,17Z)) (phosphatidylcholine) | H2O + Phosphatidylcholine(18:2(9Z,12Z)/20:5(5Z,8Z,11Z,14Z,17Z)) → 1-18:2(9Z,12Z)-2-lysophosphatidylcholine + H+ + Timnodonic acid C20:5, n-3 | cytosol | - | PHATRDRAFT_45518 or PHATRDRAFT_46570 or PHATRDRAFT_49142 or PHATRDRAFT_54974 | -
Phospholipase D (16:1(9Z)/22:6(4Z,7Z,10Z,13Z,16Z,19Z)) (phosphatidylcholine) | H2O + Phosphatidylcholine(16:1(9Z)/22:6(4Z,7Z,10Z,13Z,16Z,19Z)) → Choline + H+ + 1-9-hexadecenoyl-2-4,7,10,13,16,19-docosahexaenoyl-sn-glycerol-3-phosphate | cytosol | - | PHATRDRAFT_12431 or PHATRDRAFT_46400 | -
Phospholipase D (18:0/14:0) (phosphatidylcholine) | H2O + Phosphatidylcholine(18:0/14:0) → Choline + H+ + 1-octadecanoyl-2-tetradecanoyl-sn-glycerol-3-phosphate | cytosol | - | PHATRDRAFT_12431 or PHATRDRAFT_46400 | -
Phospholipase D (18:0/16:0) (phosphatidylcholine) | H2O + Phosphatidylcholine(18:0/16:0) → Choline + H+ + 1-octadecanoyl-2-hexadecanoyl-sn-glycerol-3-phosphate | cytosol | - | PHATRDRAFT_12431 or PHATRDRAFT_46400 | -
Phospholipase D (14:0/14:0) (phosphatidylcholine) | H2O + Phosphatidylcholine(14:0/14:0) → Choline + H+ + 1,2-ditetradecanoyl-sn-glycerol 3-phosphate | cytosol | - | PHATRDRAFT_12431 or PHATRDRAFT_46400 | -
Phospholipase D (14:0/16:0) (phosphatidylcholine) | H2O + Phosphatidylcholine(14:0/16:0) → Choline + H+ + 1-tetradecanoyl-2-hexadecanoyl-sn-glycerol-3-phosphate | cytosol | - | PHATRDRAFT_12431 or PHATRDRAFT_46400 | -
Phospholipase D (14:0/16:1(9Z)) (phosphatidylcholine) | H2O + Phosphatidylcholine(14:0/16:1(9Z)) → Choline + H+ + 1-tetradecanoyl-2-9-hexadecenoyl-sn-glycerol-3-phosphate | cytosol | - | PHATRDRAFT_12431 or PHATRDRAFT_46400 | -
Phospholipase D (18:0/16:1(9Z)) (phosphatidylcholine) | H2O + Phosphatidylcholine(18:0/16:1(9Z)) → Choline + H+ + 1-octadecanoyl-2-9-hexadecenoyl-sn-glycerol-3-phosphate | cytosol | - | PHATRDRAFT_12431 or PHATRDRAFT_46400 | -
Phospholipase D (18:0/18:0) (phosphatidylcholine) | H2O + Phosphatidylcholine(18:0/18:0) → Choline + H+ + 1,2-dioctadecanoyl-sn-glycerol 3-phosphate | cytosol | - | PHATRDRAFT_12431 or PHATRDRAFT_46400 | -
Phospholipase D (18:0/18:1(9Z)) (phosphatidylcholine) | H2O + Phosphatidylcholine(18:0/18:1(9Z)) → Choline + H+ + 1-octadecanoyl,2-(9Z)-octadecenoyl-sn-glycerol 3-phosphate | cytosol | - | PHATRDRAFT_12431 or PHATRDRAFT_46400 | -
Phospholipase D (18:0/20:5(5Z,8Z,11Z,14Z,17Z)) (phosphatidylcholine) | H2O + Phosphatidylcholine(18:0/20:5(5Z,8Z,11Z,14Z,17Z)) → Choline + H+ + 1-octadecanoyl-2-5,8,11,14,17-eicosapentaenoyl-sn-glycerol-3-phosphate | cytosol | - | PHATRDRAFT_12431 or PHATRDRAFT_46400 | -
Phospholipase D (18:0/22:6(4Z,7Z,10Z,13Z,16Z,19Z)) (phosphatidylcholine) | H2O + Phosphatidylcholine(18:0/22:6(4Z,7Z,10Z,13Z,16Z,19Z)) → Choline + H+ + 1-octadecanoyl-2-4,7,10,13,16,19-docosahexaenoyl-sn-glycerol-3-phosphate | cytosol | - | PHATRDRAFT_12431 or PHATRDRAFT_46400 | -
Phospholipase D (18:1(9Z)/14:0) (phosphatidylcholine) | H2O + Phosphatidylcholine(18:1(9Z)/14:0) → Choline + H+ + 1-9-octadecenoyl-2-tetradecanoyl-sn-glycerol-3-phosphate | cytosol | - | PHATRDRAFT_12431 or PHATRDRAFT_46400 | -
Phospholipase D (18:1(9Z)/16:0) (phosphatidylcholine) | H2O + Phosphatidylcholine(18:1(9Z)/16:0) → Choline + H+ + 1-(9Z)-octadecenoyl,2-hexadecanoyl-sn-glycerol 3-phosphate | cytosol | - | PHATRDRAFT_12431 or PHATRDRAFT_46400 | -
Phospholipase D (14:0/18:0) (phosphatidylcholine) | H2O + Phosphatidylcholine(14:0/18:0) → Choline + H+ + 1-tetradecanoyl-2-octadecanoyl-sn-glycerol-3-phosphate | cytosol | - | PHATRDRAFT_12431 or PHATRDRAFT_46400 | -
Phospholipase D (14:0/18:1(9Z)) (phosphatidylcholine) | H2O + Phosphatidylcholine(14:0/18:1(9Z)) → Choline + H+ + 1-tetradecanoyl-2-9-octadecenoyl-sn-glycerol-3-phosphate | cytosol | - | PHATRDRAFT_12431 or PHATRDRAFT_46400 | -
Phospholipase D (14:0/20:5(5Z,8Z,11Z,14Z,17Z)) (phosphatidylcholine) | H2O + Phosphatidylcholine(14:0/20:5(5Z,8Z,11Z,14Z,17Z)) → Choline + H+ + 1-tetradecanoyl-2-5,8,11,14,17-eicosapentaenoyl-sn-glycerol-3-phosphate | cytosol | - | PHATRDRAFT_12431 or PHATRDRAFT_46400 | -
Phospholipase D (14:0/22:6(4Z,7Z,10Z,13Z,16Z,19Z)) (phosphatidylcholine) | H2O + Phosphatidylcholine(14:0/22:6(4Z,7Z,10Z,13Z,16Z,19Z)) → Choline + H+ + 1-tetradecanoyl-2-4,7,10,13,16,19-docosahexaenoyl-sn-glycerol-3-phosphate | cytosol | - | PHATRDRAFT_12431 or PHATRDRAFT_46400 | -
Phospholipase D (16:0/14:0) (phosphatidylcholine) | H2O + Phosphatidylcholine(16:0/14:0) → Choline + H+ + 1-hexadecanoyl-2-tetradecanoyl-sn-glycerol-3-phosphate | cytosol | - | PHATRDRAFT_12431 or PHATRDRAFT_46400 | -
Phospholipase D (18:1(9Z)/16:1(9Z)) (phosphatidylcholine) | H2O + Phosphatidylcholine(18:1(9Z)/16:1(9Z)) → Choline + H+ + 1-(9Z)-octadecenoyl,2-(9Z)-hexadecenoyl-sn-glycerol 3-phosphate | cytosol | - | PHATRDRAFT_12431 or PHATRDRAFT_46400 | -
Phospholipase D (18:1(9Z)/18:0) (phosphatidylcholine) | H2O + Phosphatidylcholine(18:1(9Z)/18:0) → Choline + H+ + 1-9-octadecenoyl-2-octadecanoyl-sn-glycerol-3-phosphate | cytosol | - | PHATRDRAFT_12431 or PHATRDRAFT_46400 | -
Phospholipase D (18:1(9Z)/18:1(9Z)) (phosphatidylcholine) | H2O + Phosphatidylcholine(18:1(9Z)/18:1(9Z)) → Choline + H+ + 1,2-dioctadec-9-enoyl-sn-glycerol 3-phosphate | cytosol | - | PHATRDRAFT_12431 or PHATRDRAFT_46400 | -
Phospholipase D (18:1(9Z)/20:5(5Z,8Z,11Z,14Z,17Z)) (phosphatidylcholine) | H2O + Phosphatidylcholine(18:1(9Z)/20:5(5Z,8Z,11Z,14Z,17Z)) → Choline + H+ + 1-9-octadecenoyl-2-5,8,11,14,17-eicosapentaenoyl-sn-glycerol-3-phosphate | cytosol | - | PHATRDRAFT_12431 or PHATRDRAFT_46400 | -
Phospholipase D (16:0/16:0) (phosphatidylcholine) | H2O + Phosphatidylcholine(16:0/16:0) → Choline + H+ + 1,2-dihexadecanoyl-sn-glycerol 3-phosphate | cytosol | - | PHATRDRAFT_12431 or PHATRDRAFT_46400 | -
Phospholipase D (16:0/16:1(9Z)) (phosphatidylcholine) | H2O + Phosphatidylcholine(16:0/16:1(9Z)) → Choline + H+ + 1-hexadecanoyl-2-9-hexadecenoyl-sn-glycerol-3-phosphate | cytosol | - | PHATRDRAFT_12431 or PHATRDRAFT_46400 | -
Phospholipase D (16:0/18:0) (phosphatidylcholine) | H2O + Phosphatidylcholine(16:0/18:0) → Choline + H+ + 1-hexadecanoyl-2-octadecanoyl-sn-glycerol-3-phosphate | cytosol | - | PHATRDRAFT_12431 or PHATRDRAFT_46400 | -
Phospholipase D (16:0/18:1(9Z)) (phosphatidylcholine) | H2O + Phosphatidylcholine(16:0/18:1(9Z)) → Choline + H+ + 1-hexadecanoyl,2-(9Z)-octadecenoyl-sn-glycerol 3-phosphate | cytosol | - | PHATRDRAFT_12431 or PHATRDRAFT_46400 | -
Phospholipase D (16:0/20:5(5Z,8Z,11Z,14Z,17Z)) (phosphatidylcholine) | H2O + Phosphatidylcholine(16:0/20:5(5Z,8Z,11Z,14Z,17Z)) → Choline + H+ + 1-hexadecanoyl-2-5,8,11,14,17-eicosapentaenoyl-sn-glycerol-3-phosphate | cytosol | - | PHATRDRAFT_12431 or PHATRDRAFT_46400 | -
Phospholipase D (16:0/22:6(4Z,7Z,10Z,13Z,16Z,19Z)) (phosphatidylcholine) | H2O + Phosphatidylcholine(16:0/22:6(4Z,7Z,10Z,13Z,16Z,19Z)) → Choline + H+ + 1-hexadecanoyl-2-4,7,10,13,16,19-docosahexaenoyl-sn-glycerol-3-phosphate | cytosol | - | PHATRDRAFT_12431 or PHATRDRAFT_46400 | -
Phospholipase D (16:1(9Z)/14:0) (phosphatidylcholine) | H2O + Phosphatidylcholine(16:1(9Z)/14:0) → Choline + H+ + 1-9-hexadecenoyl-2-tetradecanoyl-sn-glycerol-3-phosphate | cytosol | - | PHATRDRAFT_12431 or PHATRDRAFT_46400 | -
Phospholipase D (18:1(9Z)/22:6(4Z,7Z,10Z,13Z,16Z,19Z)) (phosphatidylcholine) | H2O + Phosphatidylcholine(18:1(9Z)/22:6(4Z,7Z,10Z,13Z,16Z,19Z)) → Choline + H+ + 1-9-octadecenoyl-2-4,7,10,13,16,19-docosahexaenoyl-sn-glycerol-3-phosphate | cytosol | - | PHATRDRAFT_12431 or PHATRDRAFT_46400 | -
Phospholipase D (20:5(5Z,8Z,11Z,14Z,17Z)/14:0) (phosphatidylcholine) | H2O + Phosphatidylcholine(20:5(5Z,8Z,11Z,14Z,17Z)/14:0) → Choline + H+ + 1-5,8,11,14,17-eicosapentaenoyl-2-tetradecanoyl-sn-glycerol-3-phosphate | cytosol | - | PHATRDRAFT_12431 or PHATRDRAFT_46400 | -
Phospholipase A2 (20:5(5Z,8Z,11Z,14Z,17Z)/14:0) (PA) | H2O + 1-5,8,11,14,17-eicosapentaenoyl-2-tetradecanoyl-sn-glycerol-3-phosphate → 1-(5Z,8Z,11Z,14Z,17Z)-Eicosapentaenoyl-sn-glycerol-3-phosphate + H+ + Tetradecanoate (n-C14:0) | cytosol | - | PHATRDRAFT_45660 or PHATRDRAFT_45518 or PHATRDRAFT_46570 or PHATRDRAFT_49142 | -
Fatty acid  CoA ligase  tetradecanoate | ATP + Coenzyme A + Tetradecanoate (n-C14:0) → AMP + Diphosphate + Tetradecanoyl-CoA (n-C14:0CoA) | cytosol | - | PHATRDRAFT_12420 or ACS4 | -
Phospholipase D (20:5(5Z,8Z,11Z,14Z,17Z)/16:0) (phosphatidylcholine) | H2O + Phosphatidylcholine(20:5(5Z,8Z,11Z,14Z,17Z)/16:0) → Choline + H+ + 1-5,8,11,14,17-eicosapentaenoyl-2-hexadecanoyl-sn-glycerol-3-phosphate | cytosol | - | PHATRDRAFT_12431 or PHATRDRAFT_46400 | -
Phospholipase A2 (20:5(5Z,8Z,11Z,14Z,17Z)/16:0) (PA) | H2O + 1-5,8,11,14,17-eicosapentaenoyl-2-hexadecanoyl-sn-glycerol-3-phosphate → 1-(5Z,8Z,11Z,14Z,17Z)-Eicosapentaenoyl-sn-glycerol-3-phosphate + H+ + Hexadecanoate (n-C16:0) | cytosol | - | PHATRDRAFT_45660 or PHATRDRAFT_45518 or PHATRDRAFT_46570 or PHATRDRAFT_49142 | -
Fatty acid  CoA ligase  hexadecanoate | ATP + Coenzyme A + Hexadecanoate (n-C16:0) → AMP + Palmitoyl-CoA (n-C16:0CoA) + Diphosphate | cytosol | 6.2.1.3 | PHATRDRAFT_12420 or ACS4 | -
Phospholipase D (20:5(5Z,8Z,11Z,14Z,17Z)/16:1(9Z)) (phosphatidylcholine) | H2O + Phosphatidylcholine(20:5(5Z,8Z,11Z,14Z,17Z)/16:1(9Z)) → Choline + H+ + 1-5,8,11,14,17-eicosapentaenoyl-2-9-hexadecenoyl-sn-glycerol-3-phosphate | cytosol | - | PHATRDRAFT_12431 or PHATRDRAFT_46400 | -
Phospholipase A2 (20:5(5Z,8Z,11Z,14Z,17Z)/16:1(9Z)) (PA) | H2O + 1-5,8,11,14,17-eicosapentaenoyl-2-9-hexadecenoyl-sn-glycerol-3-phosphate → 1-(5Z,8Z,11Z,14Z,17Z)-Eicosapentaenoyl-sn-glycerol-3-phosphate + H+ + Hexadecenoate (n-C16:1) | cytosol | - | PHATRDRAFT_45660 or PHATRDRAFT_45518 or PHATRDRAFT_46570 or PHATRDRAFT_49142 | -
Fatty acid  CoA ligase  hexadecenoate | ATP + Coenzyme A + Hexadecenoate (n-C16:1) → AMP + Hexadecenoyl-CoA (n-C16:1CoA) + Diphosphate | cytosol | - | PHATRDRAFT_12420 or ACS4 | -
Phospholipase D (20:5(5Z,8Z,11Z,14Z,17Z)/18:0) (phosphatidylcholine) | H2O + Phosphatidylcholine(20:5(5Z,8Z,11Z,14Z,17Z)/18:0) → Choline + H+ + 1-5,8,11,14,17-eicosapentaenoyl-2-octadecanoyl-sn-glycerol-3-phosphate | cytosol | - | PHATRDRAFT_12431 or PHATRDRAFT_46400 | -
Phospholipase A2 (20:5(5Z,8Z,11Z,14Z,17Z)/18:0) (PA) | H2O + 1-5,8,11,14,17-eicosapentaenoyl-2-octadecanoyl-sn-glycerol-3-phosphate → 1-(5Z,8Z,11Z,14Z,17Z)-Eicosapentaenoyl-sn-glycerol-3-phosphate + H+ + Octadecanoate (n-C18:0) | cytosol | - | PHATRDRAFT_45660 or PHATRDRAFT_45518 or PHATRDRAFT_46570 or PHATRDRAFT_49142 | -
Long-chain acyl-CoA synthetase (18:0) | ATP + Coenzyme A + Octadecanoate (n-C18:0) → AMP + Octadecanoyl-coa + Diphosphate | cytosol | - | PHATRDRAFT_12420 or ACS4 | -
Octadecanoyl-CoA 9-desaturase | 2 Ferrocytochrome b5 + 2 H+ + O2 + Octadecanoyl-coa → 2 Ferricytochrome b5 + 2 H2O + Octadecenoyl-CoA (n-C18:1CoA) | cytosol | - | PTD9 | -
Phospholipase D (20:5(5Z,8Z,11Z,14Z,17Z)/18:1(9Z)) (phosphatidylcholine) | H2O + Phosphatidylcholine(20:5(5Z,8Z,11Z,14Z,17Z)/18:1(9Z)) → Choline + H+ + 1-5,8,11,14,17-eicosapentaenoyl-2-9-octadecenoyl-sn-glycerol-3-phosphate | cytosol | - | PHATRDRAFT_12431 or PHATRDRAFT_46400 | -
Phospholipase A2 (20:5(5Z,8Z,11Z,14Z,17Z)/18:1(9Z)) (PA) | H2O + 1-5,8,11,14,17-eicosapentaenoyl-2-9-octadecenoyl-sn-glycerol-3-phosphate → 1-(5Z,8Z,11Z,14Z,17Z)-Eicosapentaenoyl-sn-glycerol-3-phosphate + H+ + Octadecenoate (n-C18:1) | cytosol | - | PHATRDRAFT_45660 or PHATRDRAFT_45518 or PHATRDRAFT_46570 or PHATRDRAFT_49142 | -
Fatty acid  CoA ligase  octadecenoate | ATP + Coenzyme A + Octadecenoate (n-C18:1) → AMP + Octadecenoyl-CoA (n-C18:1CoA) + Diphosphate | cytosol | - | PHATRDRAFT_12420 or ACS4 | -
Phospholipase D (20:5(5Z,8Z,11Z,14Z,17Z)/20:5(5Z,8Z,11Z,14Z,17Z)) (phosphatidylcholine) | H2O + Phosphatidylcholine(20:5(5Z,8Z,11Z,14Z,17Z)/20:5(5Z,8Z,11Z,14Z,17Z)) → Choline + H+ + 1-5,8,11,14,17-eicosapentaenoyl-2-5,8,11,14,17-eicosapentaenoyl-sn-glycerol-3-phosphate | cytosol | - | PHATRDRAFT_12431 or PHATRDRAFT_46400 | -
Phospholipase A2 (20:5(5Z,8Z,11Z,14Z,17Z)/20:5(5Z,8Z,11Z,14Z,17Z)) (PA) | H2O + 1-5,8,11,14,17-eicosapentaenoyl-2-5,8,11,14,17-eicosapentaenoyl-sn-glycerol-3-phosphate → 1-(5Z,8Z,11Z,14Z,17Z)-Eicosapentaenoyl-sn-glycerol-3-phosphate + H+ + Timnodonic acid C20:5, n-3 | cytosol | - | PHATRDRAFT_45660 or PHATRDRAFT_45518 or PHATRDRAFT_46570 or PHATRDRAFT_49142 | -
Phospholipase D (16:1(9Z)/16:0) (phosphatidylcholine) | H2O + Phosphatidylcholine(16:1(9Z)/16:0) → Choline + H+ + 1-9-Hexadecenoyl-2-Hexadecanoyl-sn-glycerol-3-phosphate | cytosol | - | PHATRDRAFT_12431 or PHATRDRAFT_46400 | -
Phospholipase D (16:1(9Z)/16:1(9Z)) (phosphatidylcholine) | H2O + Phosphatidylcholine(16:1(9Z)/16:1(9Z)) → Choline + H+ + 1,2-dihexadec-9-enoyl-sn-glycerol 3-phosphate | cytosol | - | PHATRDRAFT_12431 or PHATRDRAFT_46400 | -
Phospholipase D (20:5(5Z,8Z,11Z,14Z,17Z)/22:6(4Z,7Z,10Z,13Z,16Z,19Z)) (phosphatidylcholine) | H2O + Phosphatidylcholine(20:5(5Z,8Z,11Z,14Z,17Z)/22:6(4Z,7Z,10Z,13Z,16Z,19Z)) → Choline + H+ + 1-5,8,11,14,17-eicosapentaenoyl-2-4,7,10,13,16,19-docosahexaenoyl-sn-glycerol-3-phosphate | cytosol | - | PHATRDRAFT_12431 or PHATRDRAFT_46400 | -

Subsystem: Fatty acid biosynthesis